Curated chemical-gene interactions, Comparative Toxicogenomics Database (part 1 of 3)
Organism: Homo sapiens

The compound results in increased expression of mRNA:
- AARSD1, AASDHPPT, ABCA13, ABCA3, ABCB6, ABCC3, ABCD3, ABHD16A, ABI3BP, ABLIM1, ACAT1, ACP2, ACP6, ACSF2, ACSS1, ACTG2, ACTR6, ACYP1, ADAM15, ADAM19, ADAP1, ADAR, ADCY6, ADGRV1, ADISSP, ADORA2B, ADPRM, AFG2B, AGPAT2, AGPS, AHSA1, AIF1L, AIMP2, AKAP8, AKIRIN2, ALDH16A1, ALDH3A1, ALDH7A1, ALG6, ALKBH2, ALPK2, AMDHD1, AMFR, AMOT, ANGPT1, ANKRD1, ANKRD20A1, ANKS1A, ANKS1B, ANXA3, AP1G2, AP1S2, AP5S1, APEX2, APMAP, APOLD1, APOOL, AR, ARFGAP2, ARHGAP39, ARHGAP45, ARHGDIB, ARHGEF4, ARIH1, ARL4A, ARMC7, ASGR1, ASNS, ASPHD2, ASPSCR1, ATL2, ATL3, ATP10B, ATP11C, ATP13A1, ATP6AP1, ATP6V0A2, AUNIP, AUTS2, AVEN, AXIN2, B4GALNT1, B9D2, BABAM1, BAG6, BAIAP2L1, BAMBI, BARD1, BATF3, BCAR3, BCAT2, BCDIN3D, BCHE, BCL11A, BCS1L, BDH1, BGN, BICRA, BIRC5, BLTP3A, BMS1, BNC2, BNIP3, BOP1, BPHL, BRAT1, BRD2, BRF2, BRI3BP, BRINP3, BRPF3, BRWD3, BST2, BTBD3, BTC, BTG1, BUD13, BYSL, BZW2, C15orf61, C19orf44, C1GALT1, C1orf174, C1orf50, C1orf52, C1QBP, C5, C5orf46, C6orf136, C6orf62, C9orf40, CA9, CAAP1, CABLES1, CACNA2D4, CADM1, CADM4, CAPRIN1, CAPS, CARD8, CASC15, CASP1, CASP4, CASP7, CAV2, CAVIN2, CBX1, CBX2, CCDC137, CCDC18 (PMID 31758290)
- CCDC28A, CCDC59, CCL2, CCL26, CCL5, CCN1, CCN2, CCNB1, CCNB2, CCND1, CCNDBP1, CCNF, CCNJL, CCNQ, CCT2, CCZ1B, CD24, CD33, CD70, CD81, CDC37, CDC42P2, CDCA2, CDH10, CDH11, CDH2, CDH4, CDH6, CDK1, CDK2AP1, CDK5RAP3, CDK6, CDK7, CDRT4, CDS1, CDS2, CEBPD, CEBPZ, CELF1, CELSR2, CEMIP2, CENPB, CEP104, CEP152, CEP290, CERS5, CFAP300, CFB, CFD, CFI, CGN, CGNL1, CHDH, CHEK1, CHERP, CHFR, CHM, CHN1, CHORDC1, CHPF, CHST3, CHSY3, CHTF18, CILK1, CIMIP2C, CIRBP, CKAP4, CKB, CMTM7, CMTM8, CMTR1, CNFN, CNKSR3, CNN3, CNN3-DT, CNNM3, CNPY2, CNR1, CNRIP1, CNST, CNTN1, COA4, COA7, COG1, COL11A1, COL13A1, COL18A1, COL4A1, COL4A2, COL8A1, COLGALT1, COMTD1, COQ8A, CORO2A, COTL1, COX7B, CPA6, CPAP, CPT1B, CPT2, CRADD, CREBBP, CRIM1, CRIP2, CRISPLD2, CRLS1, CRNKL1, CRYAB, CSAG1, CSNK1D, CSNK2A3, CSNK2B, CSPG5, CSRNP2, CSRP2, CT45A5, CTDSPL2, CTSC, CTSH, CUL5, CUL9, CUTALP, CWF19L2, CX3CL1, CXCL10, CXCL16, CXCL8, CXorf38, CYB561D2, CYB5R2, CYP27B1, CYTH1, CYTH2, CYTH3, DACH1, DAGLB, DAP3, DBN1, DBNDD1, DCP1A, DCPS, DCTPP1, DCUN1D5, DCXR, DDA1, DDAH1, DDIAS, DDIT4, DDRGK1, DDX10 (PMID 31758290)
- DDX18, DDX21, DDX39B, DDX52, DDX55, DDX60, DDX60L, DEAF1, DECR2, DEK, DENND2A, DEPDC1, DFFA, DHFRP2, DHRS11, DHRS2, DHRS3, DHRS7B, DHX16, DHX33, DHX37, DIAPH3, DIMT1, DIO2, DKC1, DKK1, DKK3, DLL1, DLL3, DMBT1, DMRTA1, DNAAF2, DNAJB11, DNAJC12, DNLZ, DNMT1, DNPH1, DOCK6, DOK4, DPAGT1, DPH2, DPYD, DPYSL4, DRC9, DRD4, DRG1, DRG2, DSCC1, DTD1, DTWD1, DUSP6, DUXAP9, DYNC1I1, DYNLL2, DYNLT2B, E2F3, E2F5, E2F7, E4F1, EBPL, ECI1, EDN1, EDRF1, EEF1A2, EEF1AKMT1, EEF1AKMT3, EEF1E1, EFCAB11, EFEMP1, EFNA1, EFNB3, EHD4, EIF1AY, EIF2AK2, EIF3B, EIF3G, EIF3J, EIF3M, EIF4E2, ELAC2, ELF1, ELOVL4, ELP4, ELP6, EMD, EMG1, EMILIN2, EML1, ENC1, ENO3, ENTPD6, ENTR1, ENTREP1, EOMES, EPB41L3, EPB41L4A-AS1, EPB41L5, EPHA2, EPHA3, EPHA4, EPHB4, EPSTI1, ERBB2, ERCC6L2, ERICH1, EVL, EXD2, EXOC6, EXOSC2, EXOSC4, EZR, F2RL1, F3, F8A1, FAAP100, FABP7, FAM107B, TIMCCP1, SLX9P1, FAM216A, FAM220A, FAM241B, FAM27C, FAM43A, FAM53C, FAM89A, FAN1, FANCE, FASN, FASTKD5, FAT3, FAXC, FBLN1, FBXL6, FBXO32, FECH, FERMT1, FEZ1, FGF2, FGFR3, FGFRL1, FHL1, FHL3, FILIP1, FKBP4, FLAD1, FLG, FLRT3, FMO3, FN3KRP (PMID 31758290)
- FNBP1L, FNBP4, FNTB, FOCAD, FOSB, FOXA1, FOXC1, FOXN3, FOXRED1, FRAS1, FRAT2, FRG1BP, FRMD3, FRMD5, FSAF1, FST, FSTL1, FSTL3, FUCA1, FUNDC1, FYTTD1, FZD2, FZD3, FZD4, G3BP1, GADD45A, GADD45B, GAPDHP61, GARRE1, GAS2L3, GASK1B, GATM, GBP1, GBP5, GCLM, GCNT2, GDF15, GEMIN4, GFOD1, GGCT, GLDC, GLIPR1, GLIPR2, GLO1, GLT8D2, GMDS, GMNN, GMPR, GNL3, GPATCH2, GPC4, GPER1, GPI, GPM6B, GPN2, GPR137B, GPSM1, GPT2, GRAMD1A, GRAMD2B, GRIK2, GRPR, GRWD1, GSDMD, GSTA4, GSTM3, GSTP1, GTF2B, GTF2F2, GTF2H4, GTPBP8, GUCY1A2, GUF1, H2AJ, H4C14, HAGH, HAS3, HAUS7, HAUS8, HBE1, HCFC1R1, HCLS1, HDAC1, HDHD3, HDHD5, HELZ2, HERC6, HES1, HES4, HES6, HEXD, HEXIM2, HEY1, HGH1, HINFP, HLA-E, HMBOX1, HMGB1P1, HMGB1P10, HMGB1P37, HMGB3P24, HMGN2, HMGN2P24, HMGN4, HMGN5, HNRNPAB, HNRNPC, HOMER3, HOXA5, HOXB3, HOXB7, HOXC13, HOXC8, HOXC9, HOXD11, HPSE, HRCT1, HS6ST2, HSP90B1, HSPA4L, HSPH1, HYAL3, HYOU1, ICAM3, ID3, IDO1, IER3, IFFO2, IFI16, IFI27, IFI27L1, IFI35, IFI44, IFI44L, IFI6, IFIH1, IFIT1, IFIT2, IFIT3, IFIT5, IFITM1, IFITM2, IFITM3, IFNB1, IFNGR1, IFT74, IGFBP2, IGFBP5, IGFBP7, IGSF3 (PMID 31758290)
- IKBIP, IL11, IL12A, IL13RA2, IL17D, IL17RB, IL1RAPL1, IL27RA, IL6, IL7R, IMPDH1, INHBE, INPPL1, INSYN2B, INTS10, INTS15, IRF1, IRF9, IRS1, ISG15, ISG20, ISYNA1, ITGB3BP, ITGB8, ITM2B, ITPA, ITPK1, ITPRIPL2, JAG1, JMJD8, JPT1, JPT1P1, KANK1, KAT14, KAT2A, KAZALD1, KCNF1, KCNJ2, KCNK1, KCNMB4, KCTD15, KDELR1, KDELR2, KDM2B, KEAP1, KHDC1, KHDRBS3, KIAA2013, KIF20A, KIF2C, KIFC1, KIZ, KLF9, KLHDC3, KLHL36, KLHL9, KRT18P13, KRT18P28, KRT18P31, KRT18P55, KRT8, KRT80, KRT81, KRT86, KRT8P47, KXD1, LAMA4, LAMB2, LAPTM4B, LARS1, LAS1L, LAYN, LCMT2, LDOC1, LGALS3BP, LGALSL, LGMN, LIF, LIMCH1, LINC00052, LINC00623, LINC00667, LINGO2, LIX1L, LMCD1, LMNB1, LMO3, LMO4, LNPEP, LPAR2, LPCAT2, LRATD2, LRCH2, LRP3, LRP5, LRRC26, LRRC47, LRRC8C, LRRC8D, LRRCC1, LSM2, LSM4, LTA4H, LUC7L, LYN, LYPD1, LYSMD2, LZTS1, MACIR, MAGEA1, MAGEA12, MAGEF1, MAK16, MALT1, MAMDC2, MANCR, MAP1S, MAP3K1, MAP3K12, MAP3K5, MAP6D1, MAPDA, MARCKS, MARCKSL1, MAVS, MB21D2, MC1R, MCAM, MCOLN2, MDC1, MDK, MED13L, MED20, MED30, MED4, MEF2C, MEIS1, METAP2, METTL23, METTL25, METTL25B, METTL27, MEX3B, MFAP1, MFAP3, MFAP5, MGME1, MGP, MGST2, MICA (PMID 31758290)
- MICU2, MIF4GD, MINDY4, MIOS, MIPOL1, MIR155HG, MIR570HG, MIR9-2HG, MIX23, MLLT11, MLST8, MOB1A, MOCOS, MOSMO, MPDZ, MPI, MRI1, MRM2, MRM3, MRPL1, MRPL2, MRPL28, MRPL32, MRPL34, MRPL41, MRPL42, MRPL44, MRPL58, MRPS17, MRPS18B, MRPS21, MRPS26, MRS2, MSANTD4, MSLN, MSRB1, MSX1, MTAP, MTERF3, MTF2, MTFP1, MTFR2, MTHFD2, MTIF3, MTMR10, MTNAP1, MTO1, MVB12A, MX1, MX2, MYADM, MYB, MYBBP1A, MYC, MYD88, MYEOV, MYL6B, MYLIP, MYO6, NAA10, NAA20, NAA60, NACAD, NACC2, NARF, NARS2, NAT10, NBDY, NBL1, NCAPD3, NCBP3, NUCLEOLIN, NDUFA12, NDUFA13, NDUFAF2, NDUFB10, NECTIN3, NEDD9, NEFL, NELFE, NELL2, NES, NET1, NEURL3, NEXN, NFE2L3, NHERF1, NICOL1, NIFK, NIM1K, NIP7, NIPSNAP2, NISCH, NKIRAS1, NKRF, NLE1, NLGN1, NLGN4X, NLRP2, NLRX1, NME3, NME4, NMRAL1, NMU, NNT, NOCT, NOL11, NOL6, NOLC1, NOP16, NOP2, NOP53, NOP56, NOPCHAP1, NOSIP, NOTCH1, NPDC1, NPLOC4, NPM3, NPRL3, NR1H3, NR1H4, NR2C1, NR2C2AP, NR2E1, NR2F1, NR2F6, NR4A2, NRARP, NRCAM, NRG1, NRSN2, NSFL1C, NT5C3A, NT5DC3, NTHL1, NTM, NTN4, NUAK1, NUAK2, NUDCD2, NUDT1, NUDT16L1, NUDT3, NUP107, NUP153, NUP160, NUP210, NUP42, NXN (PMID 31758290)
- NXT1, OAS1, OAS2, OAS3, OASL, OCEL1, OPHN1, OPLAH, OSBPL10, OSBPL8, OSGEP, OXLD1, P2RX4, P2RY11, P3H2, P3H4, PABPC4L, PACSIN3, PADI3, PAM16, PAN2, PANK2, PANX2, PAQR7, PARM1, PARP10, PARP12, PARP14, PARP9, PAWR, PBDC1, PBX4, PCCB, PCDH10, PCDH17, PCDH20, PCED1A, PCK2, PDCD2L, PDCL, PDE1C, PDE4D, PDGFD, PDGFRA, PDGFRL, PDHA1, PDLIM4, PDPR, PDXP, PDZD8, PDZRN3, PELI2, PELP1, PEX16, PEX6, PFAS, PFKFB3, PGBD1, PGF, PGGHG, PGK1, PGLS, PGM2, PGM2L1, PGM3, PHC3, PHF14, PHGDH, PHKA1, PHLDA1, PHLDA2, PIAS2, PIF1, PIGF, PIGL, PIGQ, PIH1D1, PIK3R2, PIM1, PIN1, PIPOX, PISD, PITX1, PKN2, PKN3, PKP2, PLA2G3, PLA2G4C, PLAAT3, PLAAT4, PLAC8L1, PLAT, PLAU, PLCB1, PLCH1, PLEKHA4, PLEKHA7, PLEKHF1, PLEKHG1, PLEKHG3, PLK2, PLOD1, PLOD2, PLS1, PLSCR1, PLXNA3, PLXNB1, PMAIP1, PMEPA1, PMM2, PMPCA, POC5, PODXL, PODXL2, POLG2, POLR1C, POLR1D, POLR1E, POLR1H, POLR2A, POLR2C, POLR3B, POLR3D, POLR3E, POLR3F, POLR3G, POLR3K, POMT1, POP1, POU3F2, PPAN, PPCS, PPIE, PPIL1, PPM1M, PPME1, PPP1R13B, PPP1R14C, PPP1R15A, PPP1R9A, PPP2R2B, PRCP, PRDM4, PRDX2, PRICKLE1, PRIM1, PRKAR1B, PRKCQ, PRKCQ-AS1, PRKCZ (PMID 31758290)
- PRPF8, PRPH, PRPS2, PRR22, PRR3, PRR5L, PRSS12, PRSS35, PSMB10, PSMC3, PSMC6, PSMF1, PSMG3, PSMG4, PSPC1, PSPH, PTBP2, PTHLH, PTK7, PTMAP10, PTMAP8, PTPMT1, PTPRF, PTS, PUS3, PUS7, PVT1, PWP1, PXDN, PXMP2, PYCR1, PYGB, PYGL, PYROXD2, QSOX1, RAB11FIP3, RAB15, RAB21, RAB26, RAB40B, RAB40C, RAB8A, RABEP1, RAC3, RAD54B, RAMP1, RAP1GAP2, RARB, RASSF2, RBCK1, RBM20, RBM24, RBM38, RBM7, RBMS2, RBMX, RBMY1A1, RBMY1E, RBMY1J, RCAN3, RCC2, RCL1, RCOR2, REC8, RETSAT, REX1BD, RFXANK, RGMB, RGS2, RGS4, RGS7, RHOB, RHOJ, RHOT2, RHPN1-AS1, RHPN2, RIC8B, RIGI, RIOK1, RIOK2, RIPK1, RIPOR2, RLF, RN7SK, RNA18SN5, RNA28SN5, RNA5S9, RNASEH2B, RND3, RNF115, RNF130, RNF149, RNF150, RNF167, RNF215, RNF216, RNF220, RNF227, RNF8, RNPEP, RNPS1, RNU4-1, RNU4-2, RNY4, RORB, RPAIN, RPAP2, RPAP3, RPF1, RPIA, RPL10AP6, RPL10P13, RPL10P8, RPL12, RPL12P14, RPL12P18, RPL12P32, RPL12P38, RPL13A, RPL13AP16, RPL13AP5, RPL13AP6, RPL13AP7, RPL15P11, RPL15P20, RPL15P5, RPL18AP16, RPL18AP3, RPL18AP6, RPL18P13, RPL21P61, RPL26, RPL26P33, RPL29P6, RPL34, RPL35A, RPL36AP44, RPL39, RPL39P10, RPL5, RPP21, RPP40, RPS10P11, RPS10P13, RPS10P14, RPS10P4, RPS10P9, RPS11, RPS11P5, RPS18 (PMID 31758290)
- RPS18P12, RPS2, RPS25P6, RPS29P16, RPS2P20, RPS2P21, RPS2P28, RPS2P29, RPS2P48, RPS2P5, RPS2P51, RPS2P55, RPS2P9, RPS3, RPS3P3, RPS4Y1, RPS4Y2, RPS6KA1, RPS6KA5, RPS6P1, RPUSD1, RPUSD4, RRAGA, RRAGB, RRAS2, RRP36, RRP8, RSAD2, DDI2, RUVBL2, RWDD2A, RYR3, S100A4, S1PR1, SAMD5, SAMD9, SAMD9L, SAP30BP, SAT1, SCARB1, SCARNA18, SCG2, SCHIP1, SCO1, SCRG1, SCYL2, SDC2, SDF2L1, SDHAF3, SEC23B, SEL1L3, SELENBP1, SELENOW, SEMA3A, SEMA4D, SERPINA3, SERPINA5, SERPINB6, SERPINE2, SERTAD1, SESN3, SETDB2, SETX, SFMBT2, SFRP1, SFTA1P, SFXN5, SGF29, SGK1, SGSM2, SH3BP1, SH3BP4, SH3GL3, SHANK3, SHC4, SHFL, SHISA2, SHISA5, SHLD1, SHROOM3, SIAH2, SIL1, SIN3B, SINHCAF, SINHCAFP2, SIRT1, SIX1, SKA3, SKIC2, SKIC8, SLAIN1, SLC15A3, SLC16A3, SLC16A4, SLC16A9, SLC25A10, SLC25A19, SLC25A24, SLC25A29, SLC25A38, SLC25A4, SLC25A42, SLC25A6, SLC26A6, SLC27A1, SLC27A3, SLC2A1, SLC2A6, SLC2A8, SLC30A3, SLC33A2, SLC35F1, SLC37A4, SLC38A1, SLC3A2, SLC48A1, SLC52A2, SLC6A16, SLC7A11, SLC7A5, SLC7A6OS, SLCO1B3, SLCO5A1, SLF1, SLFN11, SLIT2, SLIT3, SLX4, SMAD3, SMAD6, SMARCA4, SMARCC1, SMG1P1, SMIM13, SMIM26, SMIM7, SMO, SMOX, SMUG1, SNAPC3, SNAPC4, SNHG1, SNHG12, SNHG15, SNHG17, SNHG32, SNHG8, SNHG9, SNORA23, SNORA24 (PMID 31758290)
- SNORA25, SNORA33, SNORA61, SNORA65, SNORA70, SNORC, SNORD104, SNORD14A, SNORD3A, SNORD3C, SNORD3D, SNORD43, SNORD56, SNORD68, SNRNP25, SNRNP40, SNRPB, SNRPB2, SNRPC, SNRPCP2, SNRPF, SNX10, SNX5P1, SOCS2, SORD2P, SORT1, SOX11, SOX13, SOX18, SOX2, SOX21, SOX2-OT, SOX3, SOX4, SOX9, SPDL1, SPHK2, SPOCK1, SPPL2A, SPRY1, SPRYD4, SPSB3, SRPRA, SRPRB, SRRM2, SRSF8, SSR1, SSR4, SSX1, SSX2, SSX2B, SSX4B, SSX5, STAT1, STAT2, STC2, STING1, STK38, STMN3, STRA6, STT3A, STX11, SUGP1, SUGP2, SUGT1, SULF2, SUN1, SYDE1, SYNGR1, SYNM, SYT1, TAF1D, TANC1, TAP1, TAP2, TATDN1, TAX1BP3, TBC1D31, TBCC, TCIM, TCN1, TDG, TDGP1, TEAD2, TEDC1, TEDC2, TENT5A, TEX19, TFAP2A, TFAP2C, TFAP4, TGFA, TGIF2, TGM5, TGS1, THADA, THBS1, THBS2, THG1L, THOC1, THOC3, THOC6, THRAP3, THY1, TIA1, TIAM1, TICRR, TIGD5, TIMELESS, TIMM8B, TIMP2, TJAP1, TK1, TLCD3A, TLCD5, TLE1, TLE1P1, TLE4, TLR4, TM4SF18, TM7SF2, TMED4, TMEM131L, TMEM132A, TMEM132D, TMEM167A, TMEM169, TMEM170A, TMEM177, TMEM230, TMEM230P2, TMEM263, TMEM62, TMEM87A, TMPO, TMTC1, TNFAIP2, TNFAIP3, TNFRSF10A, TNFSF10, TNFSF12, TNS3, TOB1, TOMM6, TOP3A, TOR1A, TPBG, TPM2, TPMT, TPRN (PMID 31758290)
- TRAFD1, TRANK1, TRAP1, TRAPPC4, TRIB1, TRIB2, TRIB3, TRIM21, TRIM22, TRIM25, TRIM26, TRIM27, TRIM38, TRIM39, TRIM4, TRMT10B, TRMT5, TRMT61A, TROAP, TSKU, TSPAN6, TST, TSTD1, TTC14, TTC17, TTC19, TTC39B, TTF2, TTK, TTLL12, TTLL7, TTYH3, TUBB2A, TUBB2B, TUBD1, TUBGCP4, TUSC3, TXLNGY, TXNIP, TYK2, TYMP, TYMS, TYMSOS, U2AF1, UAP1, UBA7, UBE2N, UBE2O, UBIAD1, UBQLN2, UCA1, UCN2, UGCG, UIMC1, ULBP2, UPRT, UQCC2, UQCC4, UQCRFS1, URI1, USP18, USP42, VCP, VEZT, VSNL1, VTA1, VWDE, WARS1, WARS2, WASF3, WDR46, WDR90, WHR1, WRAP53, WRAP73, WRNIP1, WTAP, WWC1, WWTR1, XAF1, XBP1, XK, XPO5, XRCC3, XRCC6P1, XXYLT1, YDJC, YEATS2, YME1L1, ZBED1, ZBTB42, ZBTB44, ZBTB48, ZBTB9, ZC3H10, ZC3HAV1, ZCCHC17, ZCCHC18, ZCCHC7, ZCCHC8, ZDHHC17, ZDHHC4, ZFAND2A, ZFHX4, ZFP30, ZFP82, ZFP90, ZFYVE21, ZIK1, ZKSCAN2, ZKSCAN3, ZKSCAN4, ZKSCAN8P1, ZMYND19, ZNF10, ZNF12, ZNF121, ZNF140, ZNF200, ZNF211, ZNF213, ZNF232, ZNF234, ZNF239, ZNF256, ZNF260, ZNF275, ZNF286B, ZNF30, ZNF300, ZNF318, ZNF32, ZNF343, ZNF347, ZNF362, ZNF383, ZNF419, ZNF426, ZNF431, ZNF443, ZNF470, ZNF480, ZNF485, ZNF518B, ZNF525, ZNF529, ZNF544, ZNF551, ZNF558, ZNF559 (PMID 31758290)
- ZNF561, ZNF562, ZNF573, ZNF583, ZNF585A, ZNF586, ZNF593, ZNF594, ZNF597, ZNF598, ZNF606, ZNF608, ZNF613, ZNF615, ZNF616, ZNF621, ZNF627, ZNF644, ZNF653, ZNF667-AS1, ZNF671, ZNF680, ZNF689, ZNF696, ZNF697, ZNF700, ZNF701, ZNF721, ZNF74, ZNF772, ZNF788P, ZNF792, ZNF816, ZNF823, ZNF827, ZNF83, ZNF839, ZNF841, ZNF845, ZNF875, ZNHIT6, ZP3, ZRANB1, ZRSR2, ZSCAN16, ZSCAN26, ZSCAN29, ZSCAN32, ZSCAN9, ZSWIM7, ZW10 (PMID 31758290)
- BCL2L11, FASLG (PMID 26418950)
- BAX (PMID 30003979)

The compound results in decreased expression of mRNA:
- ABCA1, ABCC4, ABHD12, ABHD17AP1, ABHD6, ABLIM3, ABRAXAS1, ABTB3, ACAA2, ACACB, ACIN1, ACO1, ACO2, ACOT1, ACOX3, ACP3, ACP7, ACSL1, ACSS2, ACTN4, ACTR1B, ACTR3, ACVR1, ADA, ADAM23, ADAM8, ADCY8, ADGRE1, ADGRG1, ADGRL1, ADGRL2, ADK, ADO, ADPRHL1, AFF3, AHCYL2, AHNAK, AHNAK2, AIDA, AIG1, AIP, AK1, AK3, AKR1B1, AKR1B10, AKR1B15, AKTIP, ALCAM, ALDH3A2, ALDH3B1, ALKBH7, ALX1, AMN1, ANGPTL2, ANGPTL4, ANKDD1A, ANKIB1, ANKRD10, ANKRD13A, ANKRD27, ANKRD29, ANKRD33, ANKRD34A, ANKRD52, ANKRD9, ANTXR2, ANXA2R, ANXA4, AOC4P, AOX1, AP1S1, AP3M1, AP5M1, APBB1IP, APCDD1L, APEH, APH1B, APLP1, APOBEC3B, APPL2, ARB2A, ARC, ARF5, ARGLU1, ARHGAP21, ARHGAP22, ARHGAP33, ARHGEF12, ARHGEF6, ARHGEF7, ARL17A, ARL6IP5, ARLN, ARMCX1, ARMCX2, ARMCX3, ARMH4, ARSD, ARTN, ASF1A, ASPH, ASTN2-AS1, ATG5, ATG7, ATOSB, ATP2B4, ATP6V0D1, ATP6V1A, ATP6V1D, AVPI1, AZIN2, B3GNT6, B4GALT6, BAALC, BACE2, BAIAP2-DT, BANF1, BASP1, BBOF1, BCAT1, BCKDHA, BCL3, BDKRB1, BEND6, BEX2, BEX4, BFAR, BIN1, BIVM, BLCAP, BLK, BLVRA, BLVRB, BLZF1, BMERB1, BMI1, BMP2, BMS1P1, BNIP3L, BRI3, BRI3P1, BRMS1, BRSK1, BSCL2, BSG, C10orf90, C11orf68, C14orf132, C18orf54, C1orf21 (PMID 31758290)
- C1orf216, C1orf54, C1orf94, C2CD2, C2orf69, C3orf18, C3orf52, C6orf52, C8orf48, CA12, CA2, CABLES2, CACNA1A, CACTIN, CADPS, CALB2, CALD1, CALHM2, CALM1, CALU, CAMK2N1, CAMK2N2, CAP1, CAPG, CAPN1, CAPN2, CAPN5, CAPNS1, CAPZB, CARD19, CARHSP1, CARS2, CAST, CATSPER2, CAVIN3, CBR4, CBX7, CC2D2A, CCBE1, CCDC125, CCDC136, CCDC74A, CCDC74B, CCDC88A, CCDC89, CCDC91, CCDC9B, CCN3, CCND1, CCRL2, CCSER2, CCT5, CD109, CD163L1, CD164, CD2, CD27-AS1, CD47, CD59, CD63, CD68, CD74, CD82, CD9, CDC16, CDC42BPA, CDCA3, CDH13, CDIN1, CDK14, CDK19, CDK2AP2, CDKL2, CDKN1A, CDKN3, CECR7, CELSR3, CEMIP, CEND1, CENPBD2P, CENPK, CENPU, CEP19, CEP44, CEP89, CERK, CERS6, CFL1, CGRRF1, CHAF1A, CHAMP1, CHCHD10, CHCHD3, CHCHD5, CHCHD6, CHMP1A, CHMP2A, CHMP2B, CHPF2, CHRNA5, CHST10, CHST7, CIART, CIC, CIMAP1D, CLCF1, CLCN3, CLDN12, CLEC11A, CLEC16A, CLGN, CLIP3, CLMP, CLN5, CLN8, CLPTM1, CLTC, CLYBL, CMBL, CMIP, CNDP2, CNIH3, COA8, COL16A1, COL17A1, COL6A2, COL6A3, COMMD6, COPG1, COPRS, COPZ2, COQ8B, CORO1B, CORO1C, CORO6, COX20, COX5B, CPE, CPEB1, CPEB2, CPNE1, CPNE8, CPOX, CPS1, CPT1C, CRABP2, CRACR2B, CREB3L2, CREG1, CRNDE (PMID 31758290)
- CRTAP, CRYM, CSF1R, CSMD2, CSPG4, CSRP1, CSTB, CSTF2T, CTDSP2, CTIF, CTNNAL1, CTNNBIP1, CTNNBL1, CTSA, CTSB, CTSD, CTSF, CTSK, CTTN, CUL2, CUL4A, CXXC5, CYB5A, CYB5B, CYB5R3, CYBRD1, CYFIP1, CYP1B1, CYP2R1, CYP4F11, CYP4V2, CYP51A1, CYSRT1, CYSTM1, CYTH4, D2HGDH, DANCR, DAW1, DBI, DCAF4, DCAF5, DCAF6, DCBLD2, DCTD, DCUN1D3, DCUN1D4, DDR2, DDX17, DDX3X, DENND11, DENND2C, DENND6B, DEPP1, DERA, DGKI, DHCR7, DHPS, DHRS7, DHX35, DIAPH2, DIDO1, DIRAS3, DLD, DLGAP4, DMC1, DNAAF3, DNAJB1, DNAJB6, DNAJC13, DNAL4, DNASE2, DNER, DNTTIP1, DOCK10, DOCK11, DOCK3, DOP1B, DPCD, DPF1, DPH6, DPM1, DPP4, DPP7, DPP9, DPY19L2, DRAM2, DRAP1, DSG2, DSN1, DTNA, DTX3, DUS4L, DUSP1, DUSP18, DUSP19, DUSP23, DUSP3, DUSP5, DUXAP3, DYNC1I2, DYNC1I2P1, DYNC2I1, DYNLRB1, DYNLRB2, DYRK3, EBP, ECD, ECM1, EDNRA, EEF1G, EEIG1, EEIG2, EFEMP2, EFHB, EGR2, EHBP1L1, EHD1, EHD2, EID2B, EIF1AD, EIF2AK4, EIF3K, EIF4H, ELAPOR1, ELAPOR2, ELF4, ELK1, EMP1, ENG, ENKD1, ENO2, ENOSF1, ENPP4, EOGT, EPAS1, EPCAM, EPM2AIP1, ERAP2, ERCC5, ERF, ERGIC3, ERO1A, ESD, ESPNL, ESYT2, ETFB, ETFDH, EVA1C, EVC, EVI2A (PMID 31758290)
- EVI5L, EXO5, EXOC4, EXT1, EXTL2, FADD, FAH, FAM131A, FAM167A, FAM171A1, ZBED11, FAM20B, MIMS2, FAM225A, FAM241A, FAM24B, FAM43B, FAM50B, FAM81A, FAM86DP, FAM86HP, FAM86MP, FAM87A, FAM89B, FASTK, FAT1, FBXL13, FBXL19-AS1, FBXL7, FBXO4, FBXO8, FCF1, FCGRT, FCMR, FCRLA, FCRLB, FGD3, FGF14-AS2, FHAD1, FHOD1, FIBP, FIS1, FLNA, FLNC, FMC1, FMNL3, FNDC4, FOSL1, FOXD1, FRG1, FRMD4A, FTH1, FTH1P11, FTH1P12, FTH1P16, FTH1P2, FTH1P20, FTH1P3, FTH1P7, FTH1P8, FTL, FTLP2, FTO, G3BP2, GADD45GIP1, GALNS, GALNT10, GALNT12, GALNT13, GALNT16, GALNT2, GALNT9, GBP2, GCGR, GCNT3, GEM, GET1, GFPT2, GGT8P, GHDC, GHR, GIPC1, GJB2, GLI2, GLRX, GLRX3, GLS, GM2A, GMFB, GNAI3, GNAS-AS1, GNG11, GNPAT, GNPDA1, GOLGA4, GPAT3, GPC1, GPNMB, GPR108, GPR180, GPR68, GPRASP2, GPSM2, GPX4, GPX8, GREM1, GRK5, GRTP1, GSDME, GSN, GSPT2, GSTM1, GSTM2, GSTO1, GTF3C3, GUCD1, GULP1, GVINP1, GXYLT1, H2BC12, H6PD, HACD1, HADH, HAPSTR1, HECW2, HEG1, HERC2, HERC4, HIPK2, HKDC1, HLA-B, HLA-DMA, HLA-DMB, HLA-DPA1, HLA-DRA, HLA-DRB1, HLA-DRB4, HLA-DRB5, HLA-DRB6, HMOX1, HMSD, HNRNPUL2, HOMER2, HOOK2, HOPX, HOXB2, HOXD8, HPF1, HPS3, HS1BP3 (PMID 31758290)
- HSD17B14, HSD17B7, HSPA1B, HSPA2, HSPB1P1, HSPB3, HTATSF1P2, HTR2A, HTRA1, HYLS1, IAH1, ID2, IDH1, IDH2, IFI27L2, IFT27, IFT52, IFT57, IGF2BP3, IGF2R, IGFBP3, IGFBP6, IGHV1OR21-1, IL11RA, IL13RA1, ILK, INF2, ING2, INSIG1, INSYN2A, IPO8, KLHL27, IQGAP1, IRAK2, IRX3, IRX5, IRX6, ISCU, ITGA3, ITGA5, ITGB1, ITK, ITPK1-AS1, ITPR3, ITPRIP, JAK1, JAKMIP2, JKAMP, KANK2, KAT2B, KATNBL1, KATNIP, KBTBD11, KCNMA1, KCNN4, KCNS3, KCTD12, KIAA0513, KIAA1217, KIAA1549L, KIAA1671, KIF16B, KIF3B, KIF7, KLC1, KLF12, KLHL3, KLHL5, KPNA1, KPNA5, KRT15, KYNU, LAMB3, LAMC1, LAMP1, LAMTOR3, LARGE1, LAT, LAT2, LCMT1, LCP1, LDAH, LDHA, LGALS1, LGALS3, LHX6, LIMS1, LIN28B, LINC00294, LINC01116, LINC01160, LINC01278, LINC01720, LINC02035, LITATS1, LMF2, LMO2, LMOD3, LMTK3, LONP1, LONP2, LPCAT3, LPIN1, LPP, LPXN, LRFN3, LRFN4, LRP1, LRP10, LRP11, LRRC17, LRRC20, LRRC28, LRRC34, LRRC37BP1, LRRC58, LRRC8E, LRRN3, LRRTM4, LSP1P5, LSS, LTN1, LXN, LY6E, LY96, LYRM1, LZTS2, MAFB, MAGT1, MAN2B2, MANBAL, MANF, MAOA, MAP1A, MAP1LC3A, MAP3K20, MAP3K7CL, MAP7D1, MAPK3, MAPK6, MAPK9, MAPKAP1, MAPKAPK3, MAPRE3, MATN2, MBD4, MCFD2, MCM3AP-AS1, MCM5, MCM6 (PMID 31758290)
- MCOLN1, MCTP1, MED14, MEF2D, MEGF10, MESP1, MET, METTL21A, METTL9, MFAP2, MFAP4, MFF, MFGE8, MGLL, MGST3, MICAL2, MICALL1, MICB, MICOS13, MIF, MILIP, MINDY3, MIR185, MKLN1, MLPH, MME, MMP2, MOB3A, MORN4, MPP1, MPP2, MPP4, MRGPRF, MRPL11, MSANTD3, MSMO1, MT1E, MT1F, MT1G, MT1IP, MT1P3, MT1X, MTHFD1, MTHFD2L, MTHFS, MTND5P10, MTPN, MTSS1, MUS81, MVP, MXRA7, MYCBP2, MYH9, MYL9, MYLK, MYO18A, MYO5A, MYOM3, MZT1, NAAA, NAB1, NAB2, NABP1, NADSYN1, NAGS, NAMPT, NAP1L5, NAPEPLD, NAT16, NAV1, NAV2, NBPF8, NCK2, NCKAP1, NCOA3, NCOA6, NCS1, NDFIP2, NDNF, NDP, NDRG1, NDRG3, NDUFA11, NDUFA3, NDUFAF7, NDUFB11, NDUFB7, NDUFS8, NDUFV1, NEIL2, NEK1, NEK6, NEO1, NETO2, NFASC, NGEF, NGF, NIBAN1, NID2, NINJ1, NINJ2, NIPA1, NIPAL4, NMB, NME5, NMRK1, NOTCH3, NOVA1, NPAS2, NPC1, NPEPL1, NPHP3, NPIPB4, NPR2, NR0B1, NR1H2, NRAS, NREP, NRIP3, NRP1, NSMAF, NT5DC2, NT5E, NTNG1, NTPCR, NUDT13, NUDT14, NUDT7, NUMB, NXPE3, OAZ2, OBI1, OLFML2A, OPTN, OSBPL1A, OSGIN1, OSR1, OSTM1, OTUB2, OXCT1, P2RX6, P4HA2, P4HTM, PACS1, PAFAH1B3, PAG1, PALMD, PALS1, PAM, PAMR1 (PMID 31758290)
- PAPPA, PAQR5, PAQR8, PARVB, PATL1, PAX8-AS1, PAXIP1, PAXIP1-DT, PBX3, PC, PCBD1, PCBP2P2, PCCA, PCID2, PCLO, PCOLCE2, PCSK1, PCYOX1, PDGFRB, PDLIM1, PDXK, PER3, PERP, PET100, PEX11A, PEX11B, PGAP2, PGAP4, PGAP6, PGD, PHAF1, PHF11, PHLDA3, PHTF1, PI4K2A, PICK1, PID1, PIGT, PIN4, PINK1, PINLYP, PIP4K2A, PIP4P1, PIP4P2, PIP5K1C, PITPNC1, PITPNM1, PKD2, PKIA, PKIB, PKM, PLA2G4A, PLAAT1, PLAGL2, PLBD2, PLEK2, PLEKHA3, PLEKHA5, PLEKHG4, PLEKHM1, PLEKHM2, PLEKHO1, PLIN3, PLIN5, PLP2, PLPP4, PLTP, PMM1, PMS2P4, PMVK, PNKP, PNLIPRP3, PNMA1, PNN, PNPLA6, PNPLA8, POFUT2, POLD4, POLR2J2, POLR2J3, POPDC3, PPARG, PPIA, PPIC, PPP1CA, PPP1R7, PPP2R3C, PPP4R4, PPP6R1, PPP6R3, PRADC1, PRDM8, PRDX5, PRECSIT, PREX1, PRICKLE2, PRKCA, PROS1, PRRX1, PRSS2, PRSS3, PRTFDC1, PRUNE2, PRXL2A, PSEN2, PSENEN, PSMA2, PSMD1, PTAR1, PTGER2, PTGES, PTGFRN, PTGR1, PTMS, PTOV1, PTPN13, PTPN22, PTPN3, PTPRD, PTPRE, PTPRK, PTPRM, PTPRN2, PTPRR, PUDP, PWWP3A, QNG1, QPCT, QRFPR, QTGAL, RAB11FIP2, RAB11FIP5, RAB1B, RAB22A, RAB29, RAB33A, RAB3B, RAB3IL1, RAB7A, RAB7B, RABGAP1L, RAC2, RAD23A, RAD9A, RADX, RALB, RALGAPB, RALY, RAMP2-AS1, RAP2A (PMID 31758290)
- RASA1, RASA3, RASEF, RBBP4, RBBP7, RBM14, RBM15B, RBM17, RBM26, RBM33, RCE1, RDH5, REEP6, RENBP, RETREG1, RFTN1, RFX8, RGS17, RGS20, RGS9BP, RHBDD1, RHOQP3, RIMOC1, RIMS3, RIN1, RIOX1, RMI2, RMND1, RNASEH1, RNASEH2C, RNF103, RNF112, RNF128, RNF170, RNF175, RNFT2, ROR1, RPL21P68, RPL23AP45, RPL26L1, RPL26P30, RPL39L, RPL7P22, RPP25, RPS23, RPS6KA4, RPS6KB2, RRAD, RRAGC, RRAGD, RRAS, RRP7A, RSU1, RTL6, RTL8C, RTN2, RTN4IP1, RTTN, RUFY3, RUNDC3B, RUSC2, RWDD4, S100A10, S100A11, S100A3, SAP30, SASH1, SATB2, SCARA3, SCARB2, SCD, SCG5, SCN2A, SCOC, SDC4, SDCBP, SEC22A, SEC24D, SEL1L, SELENOM, SEMA3E, SEMA4B, SEMA4F, SEMA5A, SERGEF, SERINC1, SERPINB2, SERPINB7, SERPINE1, SEZ6L2, SF3B2, SFXN3, SGCG, SH2B3, SH3BGRL3, SH3D19, SH3PXD2A, SH3RF2, SH3YL1, SHC3, SHISAL1, SHKBP1, SHROOM4, SIGIRR, SLC12A8, SLC16A14, SLC20A1, SLC22A15, SLC25A1, SLC25A12, SLC25A51, SLC31A2, SLC35B4, SLC35D4, SLC35F5, SLC38A6, SLC39A10, SLC43A3, SLC4A2, SLC4A4, SLC66A3, SLC6A15, SLC6A17, SLC6A6, SLC71A3P, SLC9A5, SLC9A8, SLC9A9, SLC9D1, SLITRK5, SMARCAL1, SMARCD3, SMIM14, SMIM3, SMIM30, SMOC1, SMPD1, SMTN, SMYD3, SNAI2, SNAP29, SNAPC2, SNCA, SNHG11, SNTB1, SNX21, SORCS3, SOWAHC, SOX15, SPACA6 (PMID 31758290)
- SPATA18, SPATA4, SPNS1, SPOCD1, SPP1, SPRY2, SPRYD3, SPSB1, SPTLC3, SRC, SRGN, SRI, SRP14, SRP14P1, SRPX, SRRD, SSC5D, SSH3, SSR3, ST13, ST8SIA6-AS1, STAC, STAG3L3, STAM, STARD5, STARD8, STAT6, STBD1, STC1, STEAP1, STEAP1B, STEAP2, STEAP3, STK24, STK39, STK40, STN1, STRADB, STRADBP1, STX10, STX1A, STX2, STX4, STXBP6, SUCLG2, SUMF1, SUN2, SUN3, SUSD1, SYNC, SYNE3, SYNJ2BP, SYT11, SYTL2, SYTL3, TADA3, TAF1B, TAGLN3, TAPBPL, TARDBP, TBC1D19, TBC1D4, TBL1X, TBX15, TBX18, TCEAL3, TCEAL4, TCEAL7, TCEAL8, TCFL5, TCIRG1, TDRD1, TECR, TENM4, TFDP1, TFE3, TFPI, TFPI2, TGFB3, TGFBR3, TGM2, THBS3, TIMM10, TIMM17B, TIMM21, TIMP1, TIMP4, TINF2, TJP2, TM4SF19, TM9SF2, TM9SF4, TMBIM1, TMBIM4, TMED10, TMEFF2, TMEM100, TMEM106A, TMEM108, TMEM114, TMEM119, TMEM120A, TMEM131, TMEM134, TMEM144, TMEM14A, TMEM156, TMEM158, TMEM168, TMEM17, TMEM171, TMEM184B, TMEM184C, TMEM192, TMEM219, TMEM233, TMEM237, TMEM243, TMEM244, TMEM254, TMEM44, TMEM47, TMEM50A, TMEM51, TMEM60, TMEM86B, TMEM8B, TMPRSS15, TMT1B, TNC, TIPE3, TNFRSF10D, TNFRSF14, TNFRSF1B, TNFRSF9, TNFSF9, TNIP3, CNOT12, TNNT1, TOX2, TP53INP1, TP53INP2, TPGS2, TPK1, TPRA1, TPST2, TRABD2A, TRAK2, TRAPPC3, TRAPPC6A (PMID 31758290)
- TRAPPC8, TRIM2, TRIM52, TRIM6, TRIML2, TRIP10, TRIP12, TRIQK, TRIR, TRPC4AP, TRPM8, TSC1, TSGA10IP, TSHZ2, TSHZ3, TSPAN13, TSPAN7, TTC29, TTC39C, TUBB6, TUBGCP2, TUSC1, TUT7, TXNDC12, TYRO3, UAP1L1, UBA1, UBA6, UBAC2, UBE2E3, UBE2H, UBE2J1, UBE2L3, UBE3A, UBE4B, UBL3, UBXN6, UCHL3, UFSP2, UGGT2, ULBP1, UNC93B1, UNC93B4, UPF3A, UPK3BL1, UQCC1, USP36, USP49, USP5, USP9X, UST, VAC14, VAMP3, VAMP5, VAT1, VAT1L, VAV3, VEGFC, VGLL3, VPS18, VPS26A, VPS26C, VPS35L, VPS37D, VPS4A, VRK2, VSIG10L, VTI1B, WASHC5, WBP2, WDR1, WDR11, WDR37, WDR83, WDSUB1, WFDC21P, WIPF1, WIPI1, WNT5A, WNT7B, WSB2, WWP1, XKR8, XRCC1, XRCC2, XYLB, XYLT1, YIF1A, YIF1B, YPEL3, YPEL5, YWHAB, ZC2HC1C, ZC3H12A, ZC3H12B, ZC4H2, ZCCHC24, ZDHHC1, ZDHHC23, ZDHHC3, ZDHHC5, ZDHHC7, ZFAND2B, ZFP36, ZFP36L1, ZFYVE19, ZFYVE26, ZHX3, ZMAT3, ZMIZ1, ZMIZ1-AS1, ZNF14, ZNF175, ZNF215, ZNF23, ZNF233, ZNF25, ZNF264, ZNF271P, ZNF280B, ZNF285, ZNF385B, ZNF385D, ZNF394, ZNF451, ZNF526, ZNF541, ZNF549, ZNF69, ZNF786, ZNF860, ZYX (PMID 31758290)
- PTGS2, SOD2, XIAP (PMID 17638900)

The compound results in increased phosphorylation of protein:
- AKT1, GSK3B, MTOR (PMID 31758290)
- ATM, H2AX, WEE1 (PMID 23522185)
- CHEK1, CHEK2 (PMID 15930307)
- MAPK1, MAPK3 (PMID 36176197)
- CHEK1 (PMID 28122345)

The compound results in increased expression of protein:
- BECN1, MAP1LC3B (PMID 19567134)
- CDKN1A, TP53 (PMID 16193384)
- BAX (PMID 30003979)
- BCL2L11 (PMID 26418950)
- CASP12 (PMID 24126416)
- COX4I1 (PMID 20870728)
- DKK1 (PMID 31758290)
- GFAP (PMID 22530672)
- XAF1 (PMID 28122345)

The compound results in decreased expression of protein:
- BCL2, MMP9 (PMID 22530672)
- BIRC5, XIAP (PMID 28122345)
- CCL2 (PMID 17522861)
- COX4I2 (PMID 20870728)
- MGMT (PMID 36176197)

The compound results in increased cleavage of protein:
- CASP3, CASP8, CASP9 (PMID 26418950)
- PARP1 (PMID 34328678)

The compound results in increased activity of protein:
- CASP3, CASP7 (PMID 26911376)

The compound results in decreased phosphorylation of protein:
- CCND1 (PMID 15930307)
- MTOR (PMID 22530672)

The compound results in decreased secretion of protein:
- CXCL2, CXCL3 (PMID 21509778)

The compound results in decreased activity of protein:
- MGMT (PMID 19056673)
- RELA (PMID 17638900)

The compound analog results in increased expression of protein:
- BAX (PMID 19363609)

The compound analog results in decreased expression of protein:
- BCL2 (PMID 19363609)

The compound analog results in increased activity of protein:
- CASP3 (PMID 19363609)

The compound results in increased expression of:
- CASP3 (PMID 22231932)

The compound affects the activity of protein:
- CCL2 (PMID 17522861)

The compound affects the phosphorylation of protein:
- CDK1 (PMID 23522185)

The compound affects the localization of protein:
- FANCD2 (PMID 17221219)

The compound results in increased ubiquitination of protein:
- FANCD2 (PMID 17221219)

Interactions in context:
- [[Chlorpyrifos co-treated with decamethrin co-treated with polymarcine co-treated with Glyphosate] results in decreased susceptibility to the compound] which results in increased expression of ABCB1 mRNA (PMID 32800223)
- [[Chlorpyrifos co-treated with decamethrin co-treated with polymarcine co-treated with Glyphosate] results in decreased susceptibility to the compound] which results in increased expression of ABCB1 protein (PMID 32800223)
- [[Chlorpyrifos co-treated with decamethrin co-treated with polymarcine co-treated with Glyphosate] results in decreased susceptibility to the compound] which results in increased expression of ABCC1 mRNA (PMID 32800223)
- ABCC2 mRNA affects the susceptibility to the compound (PMID 16365179)
- [[Chlorpyrifos co-treated with decamethrin co-treated with polymarcine co-treated with Glyphosate] results in decreased susceptibility to the compound] which results in increased expression of ABCC2 mRNA (PMID 32800223)
- [[Chlorpyrifos co-treated with decamethrin co-treated with polymarcine co-treated with Glyphosate] results in decreased susceptibility to the compound] which results in increased expression of ABCG2 mRNA (PMID 32800223)
- [[Chlorpyrifos co-treated with decamethrin co-treated with polymarcine co-treated with Glyphosate] results in decreased susceptibility to the compound] which results in increased expression of ABCG2 protein (PMID 32800223)
- ABCG5 mRNA affects the susceptibility to the compound (PMID 16365179)
- AGR3 mRNA affects the susceptibility to the compound (PMID 16365179)
- AGT protein mutant form results in decreased susceptibility to the compound (PMID 11034089)
- AGT protein results in decreased susceptibility to the compound (PMID 11034089)

Compound: Temozolomide (MeSH D000077204)
